F-type H+-transporting ATPase subunit gamma
KEGG ortholog K02136
Symbol: ATPeF1G, ATP5C1, ATP3

Pathways:
- Oxidative phosphorylation (map00190)
- Metabolic pathways (map01100)
- Thermogenesis (map04714)
- Alzheimer disease (map05010)
- Parkinson disease (map05012)
- Amyotrophic lateral sclerosis (map05014)
- Huntington disease (map05016)
- Prion disease (map05020)
- Pathways of neurodegeneration - multiple diseases (map05022)
- Chemical carcinogenesis - reactive oxygen species (map05208)
- Diabetic cardiomyopathy (map05415)

Modules:
- F-type ATPase, eukaryotes (M00158)

Genes in model organisms:
- Homo sapiens (human): ATP5F1C
- Mus musculus (house mouse): Atp5f1c
- Drosophila melanogaster (fruit fly): ATPsyngamma
- Caenorhabditis elegans (nematode): Y69A2AR.18
- Saccharomyces cerevisiae (budding yeast): ATP3
- Arabidopsis thaliana (thale cress): ATP3
- Rattus norvegicus (rat): Atp5f1c
- Danio rerio (zebrafish): atp5f1c
- Schizosaccharomyces pombe (fission yeast): atp3
- Oryza sativa japonica (Japanese rice): 4348305

Cross-references:
- COG: COG0224
- TC: 3.A.2.1

References:
- Matsuda C et al. Gene structure of human mitochondrial ATP synthase gamma-subunit. Tissue specificity produced by alternative RNA splicing. J Biol Chem 268:24950-8 (1993) PMID:8227057
